A lipid-related gene of Homo sapiens (LIPID MAPS Proteome Database).

EC Number: 1.3.1.34
Biophysicochemical Properties: Kinetic parameters: KM=59 uM for 2,4-hexadienoyl-CoA {ECO
Catalytic Activity: Trans-2,3-didehydroacyl-CoA + NADP(+) = trans,trans-2,3,4,5-tetradehydroacyl-CoA + NADPH.
Function: Auxiliary enzyme of beta-oxidation. Participates in the degradation of unsaturated fatty enoyl-CoA esters having double bonds in both even- and odd-numbered positions in peroxisome. Catalyzes the NADP-dependent reduction of 2,4-dienoyl-CoA to yield trans-3-enoyl-CoA. Has activity towards short and medium chain 2,4-dienoyl-CoAs, but also towards 2,4,7,10,13,16,19- docosaheptaenoyl-CoA, suggesting that it does not constitute a rate limiting step in the peroxisomal degradation of docosahexaenoic acid.
Similarity: Belongs to the short-chain dehydrogenases/reductases (SDR) family. 2,4-dienoyl-CoA reductase subfamily.
Subcellular Location: Peroxisome .
Subunit: Monomer, dimer and oligomer.
KEGG pathways: Peroxisome
GO function: 2,4-dienoyl-CoA reductase (NADPH) activity (IDA); receptor binding (IPI); trans-2-enoyl-CoA reductase (NADPH) activity (IDA)
GO process: unsaturated fatty acid biosynthetic process (IDA)
GO component: peroxisomal membrane (IEA)
Domains: Glucose/ribitol dehydrogenase; NAD(P)-binding domain; Short-chain dehydrogenase/reductase SDR

Together, these records describe DECR2, 2,4-dienoyl CoA reductase 2, peroxisomal (Homo sapiens).